Gigyf2 (MGI:MGI:2138584)
GO-CAM causal activity model. Organism: Mus musculus.

Annotated activities:
- Gigyf2 acts causally upstream of or within neuromuscular process controlling balance [mutant phenotype: PMID 19744960]
- Gigyf2 acts causally upstream of or within adult locomotory behavior [mutant phenotype: PMID 19744960]
- Gigyf2 acts causally upstream of or within multicellular organism growth [mutant phenotype: PMID 19744960]
- Gigyf2 acts causally upstream of or within protein metabolic process [mutant phenotype: PMID 19744960]
- Gigyf2 acts causally upstream of or within post-embryonic development [mutant phenotype: PMID 19744960]
- Gigyf2 acts causally upstream of or within homeostasis of number of cells within a tissue (acts on population of neuron) [mutant phenotype: PMID 19744960]
- Gigyf2 acts causally upstream of or within musculoskeletal movement [mutant phenotype: PMID 19744960]
- Gigyf2 acts causally upstream of or within feeding behavior [mutant phenotype: PMID 19744960]
- Gigyf2 acts causally upstream of or within mitotic G1 DNA damage checkpoint signaling (occurs in fibroblast) [mutant phenotype: PMID 19744960]
- Gigyf2 acts causally upstream of or within negative regulation of translation [sequence orthology: GO_REF:0000008]
- Gigyf2 acts causally upstream of or within spinal cord motor neuron differentiation [mutant phenotype: PMID 19744960]
- Gigyf2 acts causally upstream of or within insulin-like growth factor receptor signaling pathway (occurs in fibroblast) [mutant phenotype: PMID 19744960]
- Gigyf2 has protein binding; input Grb10 [physical interaction: PMID 12771153]